Organism: Mus musculus
Source: CORUM 5.0

Subunits:
1. Dvl1
2. Vangl1

Complex: Vangl1-Dvl1 complex